Regulon: LexA regulon
Species: Corynebacterium aurimucosum ATCC 700975
Database: RegPrecise 3
Biological process: SOS response
Effector: DNA damage
Regulator family: LexA
Regulator locus tag: cauri_1477
Regulog: LexA - Corynebacteriaceae
Regulator type: Transcription factor
Regulation mode: repressor
Size: 12 genes in 8 operons
Method: comparative genomics reconstruction; positions are relative to the first gene's start codon

Regulated operons:
Operon cg0713-dinP
  Site: TCAAACAGGTGTTCGT at -16 (score 4.8)
  cg0713 (cauri_0492): Conserved hypothetical protein
  dinP (cauri_0493): DNA polymerase IV
Operon divS
  Sites: AGGAAAAAATGTTCGA at -180 (score 4.4); TCGAACGGTTGGTCGA at -100 (score 4.7)
  divS (cauri_1476): SOS-inducible cell-division suppressor
Operon recA-recX
  Site: TCGAACACTTGTGTGT at -211 (score 4.5)
  recA (cauri_1500): Recombination protein RecA
  recX (cauri_1499): Recombination regulator RecX
Operon cg2381
  Site: TCGAACACCTGCTCTA at -145 (score 4.7)
  cg2381 (cauri_1681): Conserved hypothetical protein
Operon dnaE2
  Site: TGGAATACATGTTCGA at -33 (score 5.2)
  dnaE2 (cauri_0500): Error-prone DNA polymerase
Operon blt
  Site: TAGAACTATTGTTCGA at -50 (score 4.5)
  blt (cauri_1016): Predicted permease
Operon ruvC-ruvA-ruvB
  Site: TAGAACACATGTGTGT at -10 (score 4.4)
  ruvC (cauri_1419): Crossover junction endodeoxyribonuclease RuvC (EC 3.1.22.4)
  ruvA (cauri_1418): Holliday junction DNA helicase (EC 3.6.4.12) motor protein
  ruvB (cauri_1417): holliday junction DNA helicase RuvB (EC 3.6.4.12)
Operon lexA
  Sites: TCGACCAACCGTTCGA at -204 (score 4.2); TCGAACATTTTTTCCT at -124 (score 4.2)
  lexA (cauri_1477): SOS-response repressor LexA
